Pathway: selenocysteinyl-tRNA(Sec) biosynthesis
Organism: Brucella abortus biovar 1 (strain 9-941)

Class: Aminoacyl-tRNA biosynthesis

Sub-pathway: L-seryl-tRNA(Sec) from L-serine and tRNA(Sec)
Step 1 of 1: Serine--tRNA ligase, gene serS (BruAb1_0897), UniProt Q57DM2, EC 6.1.1.11
  tRNA(Ser) + L-serine + ATP = L-seryl-tRNA(Ser) + AMP + diphosphate + H(+) [RHEA:12292]
  tRNA(Sec) + L-serine + ATP = L-seryl-tRNA(Sec) + AMP + diphosphate + H(+) [RHEA:42580]
  Location: Cytoplasm
  Function: Catalyzes the attachment of serine to tRNA(Ser). Is also able to aminoacylate tRNA(Sec) with serine, to form the misacylated tRNA L-seryl-tRNA(Sec), which will be further converted into selenocysteinyl-tRNA(Sec).
  Evidence for the pathway: by sequence model
